Reaction: NADH + H+ + O2 + L-Kynurenine <-> NAD+ + H2O + 3-Hydroxy-L-kynurenine (SABIO-RK)

Rattus norvegicus: kynurenine 3-monooxygenase (EC 1.14.13.9), Kmo (O88867). Source: A radiometric assay for kynurenine 3-hydroxylase based on the release of 3H2O during hydroxylation of L-[3,5-3H]kynurenine (PMID 1332540).
  L-Kynurenine + H+ + NADH + O2 => 3-Hydroxy-L-kynurenine + NAD+ + H2O; tissue liver; rate law Michaelis-Menten; pH 8.1, 37 °C; concentration(NADH) 0 to 0.001 M, concentration(L-Kynurenine) 0.0001 M, Vmax 3.352e-08 mol s^-1 g^-1, Km(NADH) 0.0003157 M